EC 5.1.3.11: cellobiose epimerase (BRENDA) (part 2 of 5)

Substrates and products (continued):
- lactose -> lactulose; Caldicellulosiruptor saccharolyticus, Dictyoglomus turgidum, Caldicellulosiruptor saccharolyticus ATCC 43494 / DSM 8903 / Tp8T 6331 [Kim 2013, Kim 2012b, Wang 2015, Shen 2015]
- lactose -> lactulose (cellobiose 2-epimerase from Caldicellulosiruptor saccharolyticus can be used in the presence of borate for the production of lactulose from lactose, method development, overview); Caldicellulosiruptor saccharolyticus [Kim 2012a]
- lactose -> lactulose (the yields of lactulose and epilactose catalyzed by the wild-type enzyme reaches around 57% and 16%, respectively, after 4 h. The concentration of lactulose catalyzed by mutant enzyme R5M/A12S/I52V/F231L/K328I rapidly increases from 0 min to 90 min and then increases gradually to the steady-state level with a yield of lactulose up to approximately 76%. No obvious epilactose is detected at any time); Caldicellulosiruptor saccharolyticus [Shen 2016]
- lactose <=> epilactose; Rhodothermus marinus, Rhodothermus marinus JCM 9785, Ruminococcus albus, [Eubacterium] cellulosolvens, Bacteroides fragilis, Caldicellulosiruptor saccharolyticus, Dyadobacter fermentans, Dictyoglomus turgidum, Flavobacterium johnsoniae, Herpetosiphon aurantiacus, Pedobacter heparinus, Saccharophagus degradans, Spirosoma linguale, Spirochaeta thermophila, Teredinibacter turnerae, Cellvibrio vulgaris, Bacteroides fragilis ATCC 25285 / DSM 2151 / JCM 11019 / NCTC 9343, Spirochaeta thermophila ATCC 49972 / DSM 6192 / RI 19.B1, Caldicellulosiruptor saccharolyticus ATCC 43494 / DSM 8903 / Tp8T 6331, Herpetosiphon aurantiacus ATCC 23779 / DSM 785, Spirosoma linguale ATCC 33905 / DSM 74 / LMG 10896, Pedobacter heparinus ATCC 13125 / DSM 2366 / CIP 104194 / JCM 7457 / NBRC 12017 / NCIMB 9290 / NRRL B-14731 / HIM 762-3, Saccharophagus degradans 2-40 / ATCC 43961 / DSM 17024, Teredinibacter turnerae ATCC 39867 / T7901, Dyadobacter fermentans ATCC 700827 / DSM 18053 / NS114, Flavobacterium johnsoniae ATCC 17061 / DSM 2064 / UW101, Dictyoglomus turgidum Z-1310 / DSM 6724, Spirochaeta thermophila ATCC 700085 / DSM 6578 / Z-1203 [Ojima 2011, Saburi 2016]
- lactose <=> epilactose ((beta1,4)); uncultured bacterium [Wasaki 2015]
- lactose <=> epilactose (at pH 7.0 and 60°C, 50 mM epilactose is produced from 200 mM lactose by a 600 nM of enzyme concentration after reaction for 4 h); Thermoanaerobacterium saccharolyticum, Thermoanaerobacterium saccharolyticum JW/SL-YS485 / DSM 8691 [Chen 2015]
- lactose <=> epilactose (enzyme reaction assay with immobilized enzyme); Rhodothermus marinus, Rhodothermus marinus JCM 9785 [Sato 2012]
- lactose <=> epilactose (i.e. 4-O-beta-D-galactopyranosyl-D-glucose); Spirochaeta thermophila, Spirochaeta thermophila DSM 6724 [Park 2013]
- lactose <=> epilactose (product: binding structure, overview); Rhodothermus marinus [Fujiwara 2014]
- lactose <=> epilactose (the epimerisation and, therefore, the production of epilactose can be seen to occure arlier and faster than the production of lactulose. After reaching a maximal ratio of about 28% after 10 min, the epilactose content decreases and so does the lactose content, while the lactulose content increases over the course of the whole conversion. The conversion reaches an apparent steady state with apparent final sugar ratios of 54.4% lactulose, 14.8% epilactose and 30.8% lactose); Dictyoglomus turgidum, Dictyoglomus turgidum DSM 6724 [Kuschel 2016]
- lactose <=> epilactose (the epimerisation and, therefore, the production of epilactose can be seen to occure arlier and faster than the production of lactulose. After reaching a maximal ratio of about 28% after 10 min, the epilactose content decreases and so does the lactose content, while the lactulose content increases over the course of the whole conversion. The conversion reaches an apparent steady state with apparent final sugar ratios of 55.0% lactulose, 14.6% epilactose and 30.4% lactose); Caldicellulosiruptor saccharolyticus [Kuschel 2016]
- lactose <=> lactulose (the epimerisation and, therefore, the production of epilactose can be seen to occure arlier and faster than the production of lactulose. After reaching a maximal ratio of about 28% after 10 min, the epilactose content decreases and so does the lactose content, while the lactulose content increases over the course of the whole conversion. The conversion reaches an apparent steady state with apparent final sugar ratios of 54.4% lactulose, 14.8% epilactose and 30.8% lactose); Dictyoglomus turgidum, Dictyoglomus turgidum DSM 6724 [Kuschel 2016]
- lactose <=> lactulose (the epimerisation and, therefore, the production of epilactose can be seen to occure earlier and faster than the production of lactulose. After reaching a maximal ratio of about 28% after 10 min, the epilactose content decreases and so does the lactose content, while the lactulose content increases over the course of the whole conversion. The conversion reaches an apparent steady state with apparent final sugar ratios of 55.0% lactulose, 14.6% epilactose and 30.4% lactose); Caldicellulosiruptor saccharolyticus [Kuschel 2016]
- maltose -> 4-O-alpha-D-glucopyranosyl-D-mannose; Dictyoglomus turgidum [Kim 2012b]
- maltose <=> 4-O-alpha-D-glucopyranosyl-D-mannose (i.e.4-O-alpha-D-glucopyranosyl-D-glucose); Spirochaeta thermophila [Park 2013]
- maltotriose -> 4-O-alpha-D-glucopyranosyl-4-O-alpha-D-glucopyranosyl-D-mannose; Dictyoglomus turgidum [Kim 2012b]
- maltotriose <=> 4-O-alpha-D-glucopyranosyl-O-alpha-D-glucopyranosyl-D-mannose; Spirochaeta thermophila [Park 2013]
- mannobiose <=> 4-O-beta-D-mannopyranosyl-D-glucose ((beta1,4)); uncultured bacterium [Wasaki 2015]
- mannobiose <=> 4-O-beta-D-mannopyranosyl-D-glucose ((beta1,4), best substrate of md1); uncultured bacterium [Wasaki 2015]
- mannobiose <=> 4-O-beta-D-mannopyranosyl-D-glucose (i.e 4-O-b-D-mannopyranosyl-D-mannose); Caldicellulosiruptor saccharolyticus [Park 2013]
- mannobiose <=> 4-O-beta-D-mannopyranosyl-D-glucose (i.e 4-O-beta-D-mannopyranosyl-D-mannose); Spirochaeta thermophila [Park 2013]
- mannose -> D-glucose + D-fructose (the enzyme exhibits the highest isomerization activity for mannose among monosaccharides); Caldicellulosiruptor saccharolyticus [Park 2011]
- mannotriose <=> 4-O-beta-D-mannopyranosyl-O-beta-D-mannopyranosyl-D-glucose; Spirochaeta thermophila [Park 2013]

Cofactors:
- the activity of the cellobiose 2-epimerase is not affected by the addition of the cofactor ATP, FAD, FMN, NAD+, NADP+, NADH, or NADPH; Caldicellulosiruptor saccharolyticus [Kim 2012a]

Metals and ions:
- the enzyme is metal independent; Thermoanaerobacterium saccharolyticum [Chen 2015]
- the enzyme is not activated by monovalent or divalent cations; Caldicellulosiruptor saccharolyticus [Kim 2012a]

Activators (+):
- the enzyme is not affected by ATP; Caldicellulosiruptor saccharolyticus [Park 2011]

Inhibitors (-):
- no inhibition by EDTA; Thermoanaerobacterium saccharolyticum [Chen 2015]
- the enzyme is not inhibited by EDTA; Caldicellulosiruptor saccharolyticus [Kim 2012a]
- 4-chloromercuribenzoate; Ruminococcus albus [Ito 2008]
- Ag+; Ruminococcus albus [Ito 2008]
- Al3+; Ruminococcus albus [Ito 2008]
- Co2+; Ruminococcus albus [Ito 2008]
- Co2+ (35% inhibition at 1 mM); Thermoanaerobacterium saccharolyticum [Chen 2015]
- Cu2+; Ruminococcus albus [Ito 2008]
- Cu2+ (20% inhibition at 1 mM); Thermoanaerobacterium saccharolyticum [Chen 2015]
- Fe3+; Ruminococcus albus [Ito 2008]
- iodoacetate; Ruminococcus albus [Ito 2008]
- N-bromosuccinimide; Ruminococcus albus [Ito 2008, Ito 2009]
- Pb2+; Ruminococcus albus [Ito 2008]
- Zn2+; Ruminococcus albus [Ito 2008]
- Zn2+ (20% inhibition at 1 mM); Thermoanaerobacterium saccharolyticum [Chen 2015]

KM:
- Michaelis-Menten kinetics; Caldicellulosiruptor saccharolyticus, Dictyoglomus turgidum, Caldicellulosiruptor obsidiansis [Shen 2016, Shen 2015, Kuschel 2016, Chen 2017]
- 10.8 mM for cellobiose (recombinant enzyme, pH 7.5, 30°C); uncultured bacterium [Wasaki 2015]
- 104 mM for cellobiose (pH 7.5, 30°C, recombinant enzyme); Spirosoma linguale [Saburi 2016]
- 108 mM for cellobiose (W303F mutant, 100 mM sodium phosphate, pH 7.5, 20 mM cellobiose, 30°C); Ruminococcus albus [Ito 2009]
- 11.3 mM for cellobiose (pH 7.5, 30°C, recombinant enzyme); [Eubacterium] cellulosolvens [Saburi 2016]
- 11.3 mM for cellobiose (pH 7.5, 35°C); [Eubacterium] cellulosolvens [Taguchi 2008]
- 121 mM for cellobiose (M96T mutant, 100 mM sodium phosphate, pH 7.5, 20 mM cellobiose, 30°C); Ruminococcus albus [Ito 2009]
- 124.7 mM for lactose (recombinant enzyme, pH 7.0, 60°C); Thermoanaerobacterium saccharolyticum [Chen 2015]
- 127 mM for cellobiose (W55F mutant, 100 mM sodium phosphate, pH 7.5, 20 mM cellobiose, 30°C); Ruminococcus albus [Ito 2009]
- 128 mM for cellobiose (M106T mutant, 100 mM sodium phosphate, pH 7.5, 20 mM cellobiose, 30°C); Ruminococcus albus [Ito 2009]
- 13.8 mM for cellobiose (pH 7.5, 30°C); Ruminococcus albus [Ito 2008]
- 13.8 mM for cellobiose (pH 7.5, 30°C, recombinant enzyme); Ruminococcus albus [Saburi 2016]
- 13.8 mM for cellobiose (recombinant enzyme, 100 mM sodium phosphate, 20 mM cellobiose, pH 7.5, 30°C); Ruminococcus albus [Senoura 2009]
- 13.8 mM for cellobiose (wild type enzyme, 100 mM sodium phosphate, pH 7.5, 20 mM cellobiose, 30°C); Ruminococcus albus [Ito 2009]
- 145 mM for lactose (W303F mutant, 100 mM sodium phosphate, pH 7.5, 20 mM lactose, 30°C); Ruminococcus albus [Ito 2009]
- 146 mM for cellobiose (M179T mutant, 100 mM sodium phosphate, pH 7.5, 20 mM cellobiose, 30°C); Ruminococcus albus [Ito 2009]
- 164.5 mM for cellobiose (recombinant His6-tagged enzyme, pH 7.5, 70°C); Caldicellulosiruptor obsidiansis [Chen 2017]
- 179 mM for cellobiose (pH 7.5, 30°C, recombinant enzyme); Dyadobacter fermentans [Saburi 2016]
- 18 mM for cellobiose (M270T mutant, 100 mM sodium phosphate, pH 7.5, 20 mM cellobiose, 30°C); Ruminococcus albus [Ito 2009]
- 198 mM for cellobiose (pH 7.5, 30°C, recombinant enzyme); Teredinibacter turnerae [Saburi 2016]
- 20 mM for cellobiose (M212T mutant, 100 mM sodium phosphate, pH 7.5, 20 mM cellobiose, 30°C); Ruminococcus albus [Ito 2009]
- 206 mM for lactose (pH 7.5, 30°C, recombinant enzyme); Spirosoma linguale [Saburi 2016]
- 21.8 mM for mannobiose (recombinant enzyme, pH 7.5, 30°C); uncultured bacterium [Wasaki 2015]
- 22.6 mM for cellobiose (pH 7.5, 30°C, recombinant enzyme); Saccharophagus degradans [Saburi 2016]
- 238 mM for lactose (pH 7.5, 30°C, recombinant enzyme); Teredinibacter turnerae [Saburi 2016]
- 24.5 mM for cellobiose (pH 7.5, 30°C, recombinant enzyme); Cellvibrio vulgaris [Saburi 2016]
- 24.5 mM for cellobiose (pH 8.0, 40°C, recombinant enzyme); Cellvibrio vulgaris [Saburi 2015]
- 24.5 mM for lactose (pH 7.5, 30°C, recombinant enzyme); Pedobacter heparinus [Saburi 2016]
- 241.1 mM for cellobiose (recombinant enzyme, pH 7.0, 60°C); Thermoanaerobacterium saccharolyticum [Chen 2015]
- 245 mM for D-mannose (pH 8.0, 40°C, recombinant enzyme); Cellvibrio vulgaris [Saburi 2015]
- 25.1 mM for mannobiose (recombinant enzyme, pH 7.5, 25°C); uncultured bacterium [Wasaki 2015]
- 257 mM for lactulose (pH 7.5, 50°C); Caldicellulosiruptor saccharolyticus [Kuschel 2016]
- 257 mM for lactulose (pH 7.5, 50°C, recombinant enzyme); Caldicellulosiruptor saccharolyticus [Kuschel 2016]
- 27.2 mM for cellobiose (pH 6.3, 60°C, recombinnat enzyme); Rhodothermus marinus [Ojima 2011]
- 27.2 mM for cellobiose (pH 7.5, 30°C, recombinant enzyme); Rhodothermus marinus [Saburi 2016]
- 276 mM for epilactose (pH 7.5, 50°C); Caldicellulosiruptor saccharolyticus [Kuschel 2016]
- 276 mM for epilactose (pH 7.5, 50°C, recombinant enzyme); Caldicellulosiruptor saccharolyticus [Kuschel 2016]
- 28.2 mM for cellobiose (pH 7.5, 30°C, recombinant enzyme); Herpetosiphon aurantiacus [Saburi 2016]
- 28.7 mM for lactose (pH 7.5, 30°C, recombinant enzyme); Cellvibrio vulgaris [Saburi 2016]
- 28.7 mM for lactose (pH 8.0, 40°C, recombinant enzyme); Cellvibrio vulgaris [Saburi 2015]
- 28.8 mM for lactose (pH 6.3, 60°C, recombinnat enzyme); Rhodothermus marinus [Ojima 2011]
- 28.8 mM for lactose (pH 7.5, 30°C, recombinant enzyme); Rhodothermus marinus [Saburi 2016]
- 29.2 mM for lactose (pH 7.5, 30°C, recombinant enzyme); Saccharophagus degradans [Saburi 2016]
- 29.6 mM for cellobiose (pH 7.5, 30°C, recombinant enzyme); Pedobacter heparinus [Saburi 2016]
- 3.5 mM for 4-O-beta-D-mannopyranosyl-beta-D-mannopyranose (pH 7.5, 30°C, recombinant enzyme); Spirochaeta thermophila [Saburi 2016]
- 3.5 mM for mannobiose (pH 7.0, 60°C); Spirochaeta thermophila [Park 2013]
- 3.7-5 mM for cellobiose (pH 7.5, 30°C, recombinant enzyme); Bacteroides fragilis [Saburi 2016]
- 3.7-5 mM for cellobiose (recombinant enzyme, 100 mM sodium phosphate, 20 mM cellobiose, pH 7.5, 30°C); Bacteroides fragilis [Senoura 2009]
- 3.92 mM for cellobiose (recombinant enzyme, pH 7.5, 25°C); uncultured bacterium [Wasaki 2015]
- 301.7 mM for lactose (recombinant His6-tagged enzyme, pH 7.5, 70°C); Caldicellulosiruptor obsidiansis [Chen 2017]
- 33 mM for lactose (pH 7.5, 30°C); Ruminococcus albus [Ito 2008]
- 33 mM for lactose (pH 7.5, 30°C, recombinant enzyme); Ruminococcus albus [Saburi 2016]
- 33 mM for lactose (recombinant enzyme, 100 mM sodium phosphate, 20 mM lactose, pH 7.5, 30°C); Ruminococcus albus [Senoura 2009]
- 33 mM for lactose (wild type, 100 mM sodium phosphate, pH 7.5, 20 mM lactose, 30°C); Ruminococcus albus [Ito 2009]
- 339 mM for lactulose (pH 7.5, 50°C); Dictyoglomus turgidum [Kuschel 2016]
- 339 mM for lactulose (pH 7.5, 50°C, recombinant enzyme); Dictyoglomus turgidum [Kuschel 2016]
- 34 mM for cellobiose (M380T mutant, 100 mM sodium phosphate, pH 7.5, 20 mM cellobiose, 30°C); Ruminococcus albus [Ito 2009]
- 34.9 mM for lactose (pH 7.5, 30°C, recombinant enzyme); Flavobacterium johnsoniae [Saburi 2016]
- 358.24 mM for lactose (pH 7.5, 80°C, mutant enzyme R5M/A12S/I52V/F231L/K328I); Caldicellulosiruptor saccharolyticus [Shen 2016]
- 358.24 mM for lactose (pH 7.5, 80°C, recombinant mutant R5M/A12S/I52V/F231L/K328I); Caldicellulosiruptor saccharolyticus [Shen 2016]
- 37 mM for cellobiose (R377A mutant, 100 mM sodium phosphate, pH 7.5, 20 mM cellobiose, 30°C); Ruminococcus albus [Ito 2009]
- 381 mM for epilactose (pH 7.5, 50°C); Dictyoglomus turgidum [Kuschel 2016]
- 381 mM for epilactose (pH 7.5, 50°C, recombinant enzyme); Dictyoglomus turgidum [Kuschel 2016]
- 4.03 mM for 4-O-beta-D-mannopyranosyl-beta-D-mannopyranose (pH 7.5, 30°C, recombinant enzyme); Cellvibrio vulgaris [Saburi 2016]
- 4.03 mM for 4-O-beta-D-mannopyranosyl-beta-D-mannopyranose (pH 8.0, 40°C, recombinant enzyme); Cellvibrio vulgaris [Saburi 2015]
- 4.3 mM for cellobiose (pH 7.0, 60°C); Spirochaeta thermophila [Park 2013]
- 4.3 mM for cellobiose (pH 7.5, 30°C, recombinant enzyme); Spirochaeta thermophila [Saburi 2016]
- 402.12 mM for lactose (pH 7.5, 80°C, mutant enzyme R5M/A12S/F231L/K328I); Caldicellulosiruptor saccharolyticus [Shen 2016]
- 402.12 mM for lactose (pH 7.5, 80°C, recombinant mutant R5M/A12S/F231L/K328I); Caldicellulosiruptor saccharolyticus [Shen 2016]
- 417.9 mM for lactose (pH 7.5, 80°C, mutant enzyme E161D/N365P); Caldicellulosiruptor saccharolyticus [Shen 2015]
- 417.9 mM for lactose (recombinant mutant E161D/N365P, pH 7.5, 80°C); Caldicellulosiruptor saccharolyticus [Shen 2015]
- 462 mM for lactose (pH 7.5, 50°C); Dictyoglomus turgidum [Kuschel 2016]
- 462 mM for lactose (pH 7.5, 50°C, recombinant enzyme); Dictyoglomus turgidum [Kuschel 2016]
- 475.43 mM for lactose (pH 7.5, 80°C, mutant enzyme A12S/K328I); Caldicellulosiruptor saccharolyticus [Shen 2016]
- 475.43 mM for lactose (pH 7.5, 80°C, recombinant mutant A12S/K328I); Caldicellulosiruptor saccharolyticus [Shen 2016]
- 5.25 mM for 4-O-beta-D-mannopyranosyl-beta-D-mannopyranose (pH 7.5, 30°C, recombinant enzyme); Rhodothermus marinus [Saburi 2016]
- 5.51 mM for 4-O-beta-D-mannopyranosyl-beta-D-mannopyranose (pH 7.5, 30°C, recombinant enzyme); Bacteroides fragilis [Saburi 2016]
- 51.8 mM for D-mannose (in 50 mM PIPES buffer (pH 7.5), at 75°C); Caldicellulosiruptor saccharolyticus [Park 2011]
- 51.9 mM for lactose (pH 7.5, 30°C, recombinant enzyme); Herpetosiphon aurantiacus [Saburi 2016]
- 53.2 mM for cellobiose (pH 7.5, 30°C, recombinant enzyme); Flavobacterium johnsoniae [Saburi 2016]
- 537.12 mM for lactose (pH 7.5, 80°C, mutant enzyme A12S); Caldicellulosiruptor saccharolyticus [Shen 2016]
- 537.12 mM for lactose (pH 7.5, 80°C, recombinant mutant A12S); Caldicellulosiruptor saccharolyticus [Shen 2016]
- 54 mM for cellobiose (M62T mutant, 100 mM sodium phosphate, pH 7.5, 20 mM cellobiose, 30°C); Ruminococcus albus [Ito 2009]
- 553 mM for lactose (pH 7.5, 50°C); Caldicellulosiruptor saccharolyticus [Kuschel 2016]
- 553 mM for lactose (pH 7.5, 50°C, recombinant enzyme); Caldicellulosiruptor saccharolyticus [Kuschel 2016]
- 56 mM for cellobiose (F114A mutant, 100 mM sodium phosphate, pH 7.5, 20 mM cellobiose, 30°C); Ruminococcus albus [Ito 2009]
- 56 mM for cellobiose (M95T mutant, 100 mM sodium phosphate, pH 7.5, 20 mM cellobiose, 30°C); Ruminococcus albus [Ito 2009]
- 581.37 mM for lactose (pH 7.5, 80°C, wild-type enzyme); Caldicellulosiruptor saccharolyticus [Shen 2015]
- 581.37 mM for lactose (recombinant wild-type enzyme, pH 7.5, 80°C); Caldicellulosiruptor saccharolyticus [Shen 2015]
- 6.56 mM for lactose (pH 7.5, 30°C, recombinant enzyme); Bacteroides fragilis [Saburi 2016]
- 6.56 mM for lactose (recombinant enzyme, 100 mM sodium phosphate, 20 mM lactose, pH 7.5, 30°C); Bacteroides fragilis [Senoura 2009]
- 613.54 mM for lactose (pH 7.5, 80°C, recombinant wild-type enzyme); Caldicellulosiruptor saccharolyticus [Shen 2016]
- 613.54 mM for lactose (pH 7.5, 80°C, wild-type enzyme); Caldicellulosiruptor saccharolyticus [Shen 2016]
- 70.9 mM for D-glucose (in 50 mM PIPES buffer (pH 7.5), at 75°C); Caldicellulosiruptor saccharolyticus [Park 2011]
- 72 mM for lactose (W55F mutant, 100 mM sodium phosphate, pH 7.5, 20 mM lactose, 30°C); Ruminococcus albus [Ito 2009]
- 72 mM for lactose (pH 7.5, 30°C, recombinant enzyme); [Eubacterium] cellulosolvens [Saburi 2016]
- 72 mM for lactose (pH 7.5, 35°C); [Eubacterium] cellulosolvens [Taguchi 2008]
- 73 mM for lactose (R377A mutant, 100 mM sodium phosphate, pH 7.5, 20 mM lactose, 30°C); Ruminococcus albus [Ito 2009]
- 75.8 mM for cellobiose (pH 7.5, 30°C, recombinant enzyme); Dictyoglomus turgidum [Saburi 2016]
- 75.8 mM for cellobiose (purified recombinant His-tagged enzyme, pH 7.0, 70°C); Dictyoglomus turgidum [Kim 2012b]
- 79.6 mM for lactose (pH 7.5, 30°C, recombinant enzyme); Dictyoglomus turgidum [Saburi 2016]
- 79.6 mM for lactose (purified recombinant His-tagged enzyme, pH 7.0, 70°C); Dictyoglomus turgidum [Kim 2012b]
- 8.74 mM for 4-O-beta-D-mannopyranosyl-beta-D-mannopyranose (pH 7.5, 30°C, recombinant enzyme); Ruminococcus albus [Saburi 2016]
- 84 mM for cellobiose (M378T mutant, 100 mM sodium phosphate, pH 7.5, 20 mM cellobiose, 30°C); Ruminococcus albus [Ito 2009]
- 932.78 mM for lactose (pH 7.5, 80°C, mutant enzyme E161D/S180P/S351G); Caldicellulosiruptor saccharolyticus [Shen 2015]
- 932.78 mM for lactose (recombinant mutant E161D/S180P/S351G, pH 7.5, 80°C); Caldicellulosiruptor saccharolyticus [Shen 2015]
- 95 mM for lactose (F114A mutant, 100 mM sodium phosphate, pH 7.5, 20 mM lactose, 30°C); Ruminococcus albus [Ito 2009]
- 95.7 mM for lactose (pH 7.5, 30°C, recombinant enzyme); Dyadobacter fermentans [Saburi 2016]

kcat:
- 0.113 s-1 for D-mannose (pH 8.0, 40°C, recombinant enzyme); Cellvibrio vulgaris [Saburi 2015]
- 0.27 s-1 for D-glucose (in 50 mM PIPES buffer (pH 7.5), at 75°C); Caldicellulosiruptor saccharolyticus [Park 2011]
- 0.54 s-1 for lactulose (pH 7.5, 50°C); Dictyoglomus turgidum [Kuschel 2016]
- 0.54 s-1 for lactulose (pH 7.5, 50°C, recombinant enzyme); Dictyoglomus turgidum [Kuschel 2016]
- 0.74 s-1 for D-mannose (in 50 mM PIPES buffer (pH 7.5), at 75°C); Caldicellulosiruptor saccharolyticus [Park 2011]
- 0.88 s-1 for lactulose (pH 7.5, 50°C); Caldicellulosiruptor saccharolyticus [Kuschel 2016]
- 0.88 s-1 for lactulose (pH 7.5, 50°C, recombinant enzyme); Caldicellulosiruptor saccharolyticus [Kuschel 2016]
- 1.79 s-1 for lactose (F114A mutant, 100 mM sodium phosphate, pH 7.5, 20 mM lactose, 30°C); Ruminococcus albus [Ito 2009]
- 100.4 s-1 for cellobiose (recombinant enzyme, pH 7.0, 60°C); Thermoanaerobacterium saccharolyticum [Chen 2015]
- 101 s-1 for epilactose (pH 7.5, 50°C); Caldicellulosiruptor saccharolyticus [Kuschel 2016]
- 101 s-1 for epilactose (pH 7.5, 50°C, recombinant enzyme); Caldicellulosiruptor saccharolyticus [Kuschel 2016]
- 102 s-1 for 4-O-beta-D-mannopyranosyl-beta-D-mannopyranose (pH 7.5, 30°C, recombinant enzyme); Rhodothermus marinus, Cellvibrio vulgaris [Saburi 2016]
- 102 s-1 for 4-O-beta-D-mannopyranosyl-beta-D-mannopyranose (pH 8.0, 40°C, recombinant enzyme); Cellvibrio vulgaris [Saburi 2015]
- 104 s-1 for 4-O-beta-D-mannopyranosyl-beta-D-mannopyranose (pH 7.5, 30°C, recombinant enzyme); Bacteroides fragilis [Saburi 2016]
- 109 s-1 for cellobiose (recombinant enzyme, pH 7.5, 30°C); uncultured bacterium [Wasaki 2015]
- 111 s-1 for lactose (pH 6.3, 60°C, recombinnat enzyme); Rhodothermus marinus [Ojima 2011]
- 111 s-1 for lactose (pH 7.5, 30°C, recombinant enzyme); Rhodothermus marinus [Saburi 2016]
- 113 s-1 for mannobiose (recombinant enzyme, pH 7.5, 25°C); uncultured bacterium [Wasaki 2015]
- 125 s-1 for epilactose (pH 7.5, 50°C); Dictyoglomus turgidum [Kuschel 2016]
- 125 s-1 for epilactose (pH 7.5, 50°C, recombinant enzyme); Dictyoglomus turgidum [Kuschel 2016]
- 137 s-1 for mannobiose (recombinant enzyme, pH 7.5, 30°C); uncultured bacterium [Wasaki 2015]
- 14 s-1 for lactose (pH 7.5, 30°C, recombinant enzyme); Herpetosiphon aurantiacus [Saburi 2016]
- 14.4 s-1 for cellobiose (M270T mutant, 100 mM sodium phosphate, pH 7.5, 20 mM cellobiose, 30°C); Ruminococcus albus [Ito 2009]
- 165 s-1 for cellobiose (pH 7.5, 30°C, recombinant enzyme); Teredinibacter turnerae [Saburi 2016]
- 166 s-1 for cellobiose (recombinant enzyme, pH 7.5, 25°C); uncultured bacterium [Wasaki 2015]
- 169 s-1 for cellobiose (pH 7.5, 30°C, recombinant enzyme); Dictyoglomus turgidum [Saburi 2016]
- 169.1 s-1 for cellobiose (purified recombinant His-tagged enzyme, pH 7.0, 70°C); Dictyoglomus turgidum [Kim 2012b]
- 17.5 s-1 for lactose (pH 7.5, 30°C, recombinant enzyme); Flavobacterium johnsoniae [Saburi 2016]
- 175 s-1 for lactose (pH 7.5, 30°C, recombinant enzyme); Teredinibacter turnerae [Saburi 2016]
- 18.6 s-1 for lactose (pH 7.5, 30°C, recombinant enzyme); Cellvibrio vulgaris [Saburi 2016]
- 18.6 s-1 for lactose (pH 8.0, 40°C, recombinant enzyme); Cellvibrio vulgaris [Saburi 2015]
- 18.7 s-1 for cellobiose (pH 7.5, 30°C, recombinant enzyme); Herpetosiphon aurantiacus [Saburi 2016]
- 2-8 s-1 for cellobiose (pH 7.0, 60°C); Spirochaeta thermophila [Park 2013]
- 2-8 s-1 for cellobiose (pH 7.5, 30°C, recombinant enzyme); Spirochaeta thermophila [Saburi 2016]
- 20.9 s-1 for lactose (R377A mutant, 100 mM sodium phosphate, pH 7.5, 20 mM lactose, 30°C); Ruminococcus albus [Ito 2009]
- 201 s-1 for 4-O-beta-D-mannopyranosyl-beta-D-mannopyranose (pH 7.5, 30°C, recombinant enzyme); Ruminococcus albus [Saburi 2016]
- 215 s-1 for cellobiose (W55F mutant, 100 mM sodium phosphate, pH 7.5, 20 mM cellobiose, 30°C); Ruminococcus albus [Ito 2009]
- 222 s-1 for cellobiose (pH 7.5, 30°C, recombinant enzyme); Spirosoma linguale [Saburi 2016]
- 233.4 s-1 for lactose (recombinant His6-tagged enzyme, pH 7.5, 70°C); Caldicellulosiruptor obsidiansis [Chen 2017]
- 233.7 s-1 for cellobiose (recombinant His6-tagged enzyme, pH 7.5, 70°C); Caldicellulosiruptor obsidiansis [Chen 2017]
- 237 s-1 for lactose (pH 7.5, 50°C); Dictyoglomus turgidum [Kuschel 2016]
- 237 s-1 for lactose (pH 7.5, 50°C, recombinant enzyme); Dictyoglomus turgidum [Kuschel 2016]
- 240 s-1 for cellobiose (pH 7.5, 30°C, recombinant enzyme); Dyadobacter fermentans [Saburi 2016]
- 26.1 s-1 for cellobiose (pH 7.5, 30°C, recombinant enzyme); Saccharophagus degradans [Saburi 2016]
- 26.6 s-1 for cellobiose (R377A mutant, 100 mM sodium phosphate, pH 7.5, 20 mM cellobiose, 30°C); Ruminococcus albus [Ito 2009]
- 28.5 s-1 for cellobiose (pH 7.5, 30°C, recombinant enzyme); [Eubacterium] cellulosolvens [Saburi 2016]
- 28.5 s-1 for lactose (pH 7.5, 35°C); [Eubacterium] cellulosolvens [Taguchi 2008]
- 29.7 s-1 for cellobiose (M106T mutant, 100 mM sodium phosphate, pH 7.5, 20 mM cellobiose, 30°C); Ruminococcus albus [Ito 2009]
- 30.3 s-1 for cellobiose (M62T mutant, 100 mM sodium phosphate, pH 7.5, 20 mM cellobiose, 30°C); Ruminococcus albus [Ito 2009]
- 30.9 s-1 for lactose (recombinant enzyme, pH 7.0, 60°C); Thermoanaerobacterium saccharolyticum [Chen 2015]
- 303 s-1 for lactose (pH 7.5, 50°C); Caldicellulosiruptor saccharolyticus [Kuschel 2016]
- 303 s-1 for lactose (pH 7.5, 50°C, recombinant enzyme); Caldicellulosiruptor saccharolyticus [Kuschel 2016]
- 31.5 s-1 for cellobiose (M212T mutant, 100 mM sodium phosphate, pH 7.5, 20 mM cellobiose, 30°C); Ruminococcus albus [Ito 2009]
- 32.5 s-1 for cellobiose (pH 7.5, 35°C); [Eubacterium] cellulosolvens [Taguchi 2008]
- 32.5 s-1 for lactose (pH 7.5, 30°C, recombinant enzyme); [Eubacterium] cellulosolvens [Saburi 2016]
- 33.3 s-1 for cellobiose (M95T mutant, 100 mM sodium phosphate, pH 7.5, 20 mM cellobiose, 30°C); Ruminococcus albus [Ito 2009]
- 35.7 s-1 for mannobiose (pH 7.0, 60°C); Spirochaeta thermophila [Park 2013]
- 35.8 s-1 for 4-O-beta-D-mannopyranosyl-beta-D-mannopyranose (pH 7.5, 30°C, recombinant enzyme); Spirochaeta thermophila [Saburi 2016]
- 36.9 s-1 for cellobiose (M179T mutant, 100 mM sodium phosphate, pH 7.5, 20 mM cellobiose, 30°C); Ruminococcus albus [Ito 2009]
- 38.8 s-1 for cellobiose (pH 7.5, 30°C, recombinant enzyme); Cellvibrio vulgaris [Saburi 2016]
- 38.8 s-1 for cellobiose (pH 8.0, 40°C, recombinant enzyme); Cellvibrio vulgaris [Saburi 2015]
- 39.9 s-1 for cellobiose (pH 7.5, 30°C, recombinant enzyme); Flavobacterium johnsoniae [Saburi 2016]
- 4.04 s-1 for lactose (W303F mutant, 100 mM sodium phosphate, pH 7.5, 20 mM lactose, 30°C); Ruminococcus albus [Ito 2009]
- 4.64 s-1 for cellobiose (F114A mutant, 100 mM sodium phosphate, pH 7.5, 20 mM cellobiose, 30°C); Ruminococcus albus [Ito 2009]
- 40 s-1 for cellobiose (M380T mutant, 100 mM sodium phosphate, pH 7.5, 20 mM cellobiose, 30°C); Ruminococcus albus [Ito 2009]
- 43.26 s-1 for lactose (pH 7.5, 80°C, recombinant wild-type enzyme); Caldicellulosiruptor saccharolyticus [Shen 2016]
- 43.26 s-1 for lactose (pH 7.5, 80°C, wild-type enzyme); Caldicellulosiruptor saccharolyticus [Shen 2016]
- 43.8 s-1 for cellobiose (M96T mutant, 100 mM sodium phosphate, pH 7.5, 20 mM cellobiose, 30°C); Ruminococcus albus [Ito 2009]
- 44.9 s-1 for lactose (pH 7.5, 30°C, recombinant enzyme); Dyadobacter fermentans [Saburi 2016]
- 46.4 s-1 for cellobiose (W303F mutant, 100 mM sodium phosphate, pH 7.5, 20 mM cellobiose, 30°C); Ruminococcus albus [Ito 2009]
- 47.5 s-1 for lactose (pH 7.5, 80°C, mutant enzyme A12S); Caldicellulosiruptor saccharolyticus [Shen 2016]
- 47.5 s-1 for lactose (pH 7.5, 80°C, recombinant mutant A12S); Caldicellulosiruptor saccharolyticus [Shen 2016]
- 5.16 s-1 for cellobiose (M378T mutant, 100 mM sodium phosphate, pH 7.5, 20 mM cellobiose, 30°C); Ruminococcus albus [Ito 2009]
- 5.43 s-1 for lactose (pH 7.5, 30°C, recombinant enzyme); Pedobacter heparinus [Saburi 2016]
- 51.77 s-1 for lactose (pH 7.5, 80°C, mutant enzyme A12S/K328I); Caldicellulosiruptor saccharolyticus [Shen 2016]
- 51.77 s-1 for lactose (pH 7.5, 80°C, recombinant mutant A12S/K328I); Caldicellulosiruptor saccharolyticus [Shen 2016]
- 52.1 s-1 for lactose (pH 7.5, 30°C); Ruminococcus albus [Ito 2008]
- 52.1 s-1 for lactose (pH 7.5, 30°C, recombinant enzyme); Ruminococcus albus [Saburi 2016]
- 52.1 s-1 for lactose (recombinant enzyme, 100 mM sodium phosphate, 20 mM lactose, pH 7.5, 30°C); Ruminococcus albus [Senoura 2009]
- 52.1 s-1 for lactose (wild type, 100 mM sodium phosphate, pH 7.5, 20 mM lactose, 30°C); Ruminococcus albus [Ito 2009]
- 55.83 s-1 for lactose (pH 7.5, 80°C, mutant enzyme R5M/A12S/F231L/K328I); Caldicellulosiruptor saccharolyticus [Shen 2016]
- 55.83 s-1 for lactose (pH 7.5, 80°C, recombinant mutant R5M/A12S/F231L/K328I); Caldicellulosiruptor saccharolyticus [Shen 2016]
- 63.3 s-1 for cellobiose (wild type enzyme, 100 mM sodium phosphate, pH 7.5, 20 mM cellobiose, 30°C); Ruminococcus albus [Ito 2009]
- 63.8 s-1 for cellobiose (pH 7.5, 30°C); Ruminococcus albus [Ito 2008]
- 63.8 s-1 for cellobiose (pH 7.5, 30°C, recombinant enzyme); Ruminococcus albus [Saburi 2016]
- 63.8 s-1 for cellobiose (recombinant enzyme, 100 mM sodium phosphate, 20 mM cellobiose, pH 7.5, 30°C); Ruminococcus albus [Senoura 2009]
- 67.6 s-1 for cellobiose (pH 7.5, 30°C, recombinant enzyme); Bacteroides fragilis [Saburi 2016]
- 67.6 s-1 for cellobiose (recombinant enzyme, 100 mM sodium phosphate, 20 mM cellobiose, pH 7.5, 30°C); Bacteroides fragilis [Senoura 2009]
- 7.02 s-1 for cellobiose (pH 7.5, 30°C, recombinant enzyme); Pedobacter heparinus [Saburi 2016]
- 7.82 s-1 for lactose (pH 7.5, 30°C, recombinant enzyme); Saccharophagus degradans [Saburi 2016]
- 72.44 s-1 for lactose (pH 7.5, 80°C, mutant enzyme E161D/S180P/S351G); Caldicellulosiruptor saccharolyticus [Shen 2015]
- 72.44 s-1 for lactose (recombinant mutant E161D/S180P/S351G, pH 7.5, 80°C); Caldicellulosiruptor saccharolyticus [Shen 2015]
- 75.27 s-1 for lactose (pH 7.5, 80°C, mutant enzyme R5M/A12S/I52V/F231L/K328I); Caldicellulosiruptor saccharolyticus [Shen 2016]
- 75.27 s-1 for lactose (pH 7.5, 80°C, recombinant mutant R5M/A12S/I52V/F231L/K328I); Caldicellulosiruptor saccharolyticus [Shen 2016]
- 75.57 s-1 for lactose (pH 7.5, 80°C, mutant enzyme E161D/N365P); Caldicellulosiruptor saccharolyticus [Shen 2015]
- 75.57 s-1 for lactose (recombinant mutant E161D/N365P, pH 7.5, 80°C); Caldicellulosiruptor saccharolyticus [Shen 2015]
- 78.3 s-1 for lactose (W55F mutant, 100 mM sodium phosphate, pH 7.5, 20 mM lactose, 30°C); Ruminococcus albus [Ito 2009]
- 79.5 s-1 for lactose (pH 7.5, 30°C, recombinant enzyme); Bacteroides fragilis [Saburi 2016]
- 79.5 s-1 for lactose (recombinant enzyme, 100 mM sodium phosphate, 20 mM lactose, pH 7.5, 30°C); Bacteroides fragilis [Senoura 2009]
- 80.8 s-1 for cellobiose (pH 6.3, 60°C, recombinnat enzyme); Rhodothermus marinus [Ojima 2011]
- 80.8 s-1 for cellobiose (pH 7.5, 30°C, recombinant enzyme); Rhodothermus marinus [Saburi 2016]
- 81.55 s-1 for lactose (pH 7.5, 80°C, wild-type enzyme); Caldicellulosiruptor saccharolyticus [Shen 2015]
- 81.55 s-1 for lactose (recombinant wild-type enzyme, pH 7.5, 80°C); Caldicellulosiruptor saccharolyticus [Shen 2015]
- 89.4 s-1 for lactose (pH 7.5, 30°C, recombinant enzyme); Dictyoglomus turgidum [Saburi 2016]
- 89.4 s-1 for lactose (purified recombinant His-tagged enzyme, pH 7.0, 70°C); Dictyoglomus turgidum [Kim 2012b]
- 92.1 s-1 for lactose (pH 7.5, 30°C, recombinant enzyme); Spirosoma linguale [Saburi 2016]

References:
[Ito 2008] Ito, S.; Taguchi, H.; Hamada, S.; Kawauchi, S.; Ito, H.; Senoura, T.; Watanabe, J.; Nishimukai, M.; Ito, S.; Matsui, H. Enzymatic properties of cellobiose 2-epimerase from Ruminococcus albus and the synthesis of rare oligosaccharides by the enzyme (2008), Appl. Microbiol. Biotechnol., 79, 433-441.
[Taguchi 2008] Taguchi, H.; Senoura, T.; Hamada, S.; Matsui, H.; Kobayashi, Y.; Watanabe, J.; Wasaki, J.; Ito, S. Cloning and sequencing of the gene for cellobiose 2-epimerase from a ruminal strain of Eubacterium cellulosolvens (2008), FEMS Microbiol. Lett., 287, 34-40.
[Senoura 2009] Senoura, T.; Taguchi, H.; Ito, S.; Hamada, S.; Matsui, H.; Fukiya, S.; Yokota, A.; Watanabe, J.; Wasaki, J.; Ito, S. Identification of the cellobiose 2-epimerase gene in the genome of Bacteroides fragilis NCTC 9343 (2009), Biosci. Biotechnol. Biochem., 73, 400-406.
[Ito 2009] Ito, S.; Hamada, S.; Ito, H.; Matsui, H.; Ozawa, T.; Taguchi, H.; Ito, S. Site-directed mutagenesis of possible catalytic residues of cellobiose 2-epimerase from Ruminococcus albus (2009), Biotechnol. Lett., 31, 1065-1071.
[Park 2011] Park, C.S.; Kim, J.E.; Choi, J.G.; Oh, D.K. Characterization of a recombinant cellobiose 2-epimerase from Caldicellulosiruptor saccharolyticus and its application in the production of mannose from glucose (2011), Appl. Microbiol. Biotechnol., 92, 1187-1196.
[Kim 2012a] Kim, Y.S.; Oh, D.K. Lactulose production from lactose as a single substrate by a thermostable cellobiose 2-epimerase from Caldicellulosiruptor saccharolyticus (2012), Biores. Technol., 104, 668-672.
[Kim 2013] Kim, Y.S.; Kim, J.E.; Oh, D.K. Borate enhances the production of lactulose from lactose by cellobiose 2-epimerase from Caldicellulosiruptor saccharolyticus (2013), Biores. Technol., 128, 809-812.
[Ojima 2011] Ojima, T.; Saburi, W.; Sato, H.; Yamamoto, T.; Mori, H.; Matsui, H. Biochemical characterization of a thermophilic cellobiose 2-epimerase from a thermohalophilic bacterium, Rhodothermus marinus JCM9785 (2011), Biosci. Biotechnol. Biochem., 75, 2162-2168.
[Sato 2012] Sato, H.; Saburi, W.; Ojima, T.; Taguchi, H.; Mori, H.; Matsui, H. Immobilization of a thermostable cellobiose 2-epimerase from Rhodothermus marinus JCM9785 and continuous production of epilactose (2012), Biosci. Biotechnol. Biochem., 76, 1584-1587.
[Kim 2012b] Kim, J.E.; Kim, Y.S.; Kang, L.W.; Oh, D.K. Characterization of a recombinant cellobiose 2-epimerase from Dictyoglomus turgidum that epimerizes and isomerizes beta-1,4- and alpha-1,4-gluco-oligosaccharides (2012), Biotechnol. Lett., 34, 2061-2068.
[Fujiwara 2014] Fujiwara, T.; Saburi, W.; Matsui, H.; Mori, H.; Yao, M. Structural insights into the epimerization of beta-1,4-linked oligosaccharides catalyzed by cellobiose 2-epimerase, the sole enzyme epimerizing non-anomeric hydroxyl groups of unmodified sugars (2014), J. Biol. Chem., 289, 3405-3415.
[Wasaki 2015] Wasaki, J.; Taguchi, H.; Senoura, T.; Akasaka, H.; Watanabe, J.; Kawaguchi, K.; Komata, Y.; Hanashiro, K.; Ito, S. Identification and distribution of cellobiose 2-epimerase genes by a PCR-based metagenomic approach (2015), Appl. Microbiol. Biotechnol., 99, 4287-4295 .
[Saburi 2015] Saburi, W.; Tanaka, Y.; Muto, H.; Inoue, S.; Odaka, R.; Nishimoto, M.; Kitaoka, M.; Mori, H. Functional reassignment of Cellvibrio vulgaris EpiA to cellobiose 2-epimerase and an evaluation of the biochemical functions of the 4-O-beta-D-mannosyl-D-glucose phosphorylase-like protein, UnkA (2015), Biosci. Biotechnol. Biochem., 79, 969-977 .
[Saburi 2016] Saburi, W. Functions, structures, and applications of cellobiose 2-epimerase and glycoside hydrolase family 130 mannoside phosphorylases (2016), Biosci. Biotechnol. Biochem., 80, 1294-1305 .
[Park 2013] Park, C.; Kim, J.; Lee, S.; Kim, Y.; Kang, L.; Oh, D. Characterization of a recombinant mannobiose 2-epimerase from Spirochaeta thermophila that is suggested to be a cellobiose 2-epimerase (2013), Biotechnol. Lett., 35, 1873-1880 .
[Shen 2016] Shen, Q.; Zhang, Y.; Yang, R.; Pan, S.; Dong, J.; Fan, Y.; Han, L. Enhancement of isomerization activity and lactulose production of cellobiose 2-epimerase from Caldicellulosiruptor saccharolyticus (2016), Food Chem., 207, 60-67 .
[Wang 2015] Wang, M.; Yang, R.; Hua, X.; Shen, Q.; Zhang, W.; Zhao, W. Lactulose production from lactose by recombinant cellobiose 2-epimerase in permeabilised Escherichia coli cells (2015), Int. J. Food Sci. Technol., 50, 1625-1631 .
[Chen 2015] Chen, Q.; Zhang, W.; Zhang, T.; Jiang, B.; Mu, W. Characterization of an epilactose-producing cellobiose 2-epimerase from Thermoanaerobacterium saccharolyticum (2015), J. Mol. Catal. B, 116, 39-44 .
[Shen 2015] Shen, Q.; Zhang, Y.; Yang, R.; Hua, X.; Zhang, W.; Zhao, W. Thermostability enhancement of cellobiose 2-epimerase from Caldicellulosiruptor saccharolyticus by site-directed mutagenesis (2015), J. Mol. Catal. B, 120, 158-164 .
[Kuschel 2016] Kuschel, B.; Claaßen, W.; Mu, W.; Jiang, B.; Stressler, T.; Fischer, L. Reaction investigation of lactulose-producing cellobiose 2-epimerases under operational relevant conditions (2016), J. Mol. Catal. B, 133, S80-S87 .
[Chen 2017] Chen, Q.; Levin, R.; Zhang, W.; Zhang, T.; Jiang, B.; Stressler, T.; Fischer, L.; Mu, W. Characterisation of a novel cellobiose 2-epimerase from thermophilic Caldicellulosiruptor obsidiansis for lactulose production (2017), J. Sci. Food. Agric., 97, 3095-3105 .